Organism: Rattus norvegicus
Source: iPTMnet
Note: the organism is that of the substrates

Substrates (phosphorylation sites) (1):
- Rps6kb1 (ribosomal protein S6 kinase B1): T412 (UniProt); PMID 11516946

Enzyme: NEK7
